MNXR163604: reaction in the MetaNetX namespace

Reaction: NADH (MNXM10) + H(+) (MNXM1) + 1,1-dichloro-2-(4-chloro-2,3-dihydroxyphenyl)-2-(4-chlorophenyl)ethylene (MNXM6569) = cis-3-[2,2-Dichloro-1-(4-chlorophenyl)vinyl]-6-chlorocyclohexa-3,5-diene-1,2-diol (MNXM814696) + NAD(+) (MNXM8)
Mass and charge balanced.
Compounds:
- NADH (MNXM10; chebi:57945), C21H27N7O14P2, charge -2, SMILES NC(=O)C1=CN([C@@H]2O[C@H](COP(=O)([O-])OP(=O)([O-])OC[C@H]3O[C@@H](N4C=NC5=C4N=CN=C5N)[C@H](O)[C@@H]3O)[C@@H](O)[C@H]2O)C=CC1
- H(+) (MNXM1; mnx:PROTON), H, charge 1, SMILES [H+]
- 1,1-dichloro-2-(4-chloro-2,3-dihydroxyphenyl)-2-(4-chlorophenyl)ethylene (MNXM6569; chebi:28959), C14H8Cl4O2, charge 0, SMILES OC1=C(O)C(C(C2=CC=C(Cl)C=C2)=C(Cl)Cl)=CC=C1Cl
- cis-3-[2,2-Dichloro-1-(4-chlorophenyl)vinyl]-6-chlorocyclohexa-3,5-diene-1,2-diol (MNXM814696; keggC:C21859), C14H10Cl4O2, charge 0, SMILES O[C@@H]1C(C(C2=CC=C(Cl)C=C2)=C(Cl)Cl)=CC=C(Cl)[C@@H]1O
- NAD(+) (MNXM8; chebi:57540), C21H26N7O14P2, charge -1, SMILES NC(=O)C1=CC=C[N+]([C@@H]2O[C@H](COP(=O)([O-])OP(=O)([O-])OC[C@H]3O[C@@H](N4C=NC5=C4N=CN=C5N)[C@H](O)[C@@H]3O)[C@@H](O)[C@H]2O)=C1
EC numbers: 1.3.1.-

The same reaction in each source database:
- KEGG R12025: cis-3-[2,2-Dichloro-1-(4-chlorophenyl)vinyl]-6-chlorocyclohexa-3,5-diene-1,2-diol + NAD+ <=> 1,1-Dichloro-2-(dihydroxy-4'-chlorophenyl)-2-(4'-chlorophenyl)ethylene + NADH + H+
